iIS312_Epimastigote: *Citrate Cycle (TCA)
Organism: Trypanosoma cruzi Dm28c
2 reactions and 2 genes.

1. Succinyl-CoA ligase (GDP-forming), EC 6.2.1.4
   CoA + GTP + Succinate <=> GDP + Phosphate + Succinyl-CoA  (mitochondria)
   Genes: TCDM_04788

2. Malate dehydrogenase, EC 1.1.1.37, 1.1.1.299
   L-Malate + NAD+ <=> H+ + NADH + Oxaloacetate  (cytosol)
   Genes: TCDM_07857